SO1758 regulon
Shewanella sp ANA-3, RegPrecise 3

Regulator family: [Other]
Regulator locus tag: Shewana3_2704
Regulog: SO1758 - Shewanellaceae
Regulator type: Transcription factor
Regulation mode: repressor
Size: 1 genes in 1 operons
Method: comparative genomics reconstruction; positions are relative to the first gene's start codon

Regulated operons:
- SO1756. Site: ACTGACATGATGTTGTCAGT at -110 (score 6.7). Genes: SO1756 (Shewana3_2706): Glyoxalase family protein.
